Organism: Legionella pneumophila (strain Lens)

Member: Thymidylate synthase, gene thyA (lpl2781), UniProt Q5WSU5, EC 2.1.1.45
  dUMP + (6R)-5,10-methylene-5,6,7,8-tetrahydrofolate = 7,8-dihydrofolate + dTMP [RHEA:12104]
  Location: Cytoplasm
  Function: Catalyzes the reductive methylation of 2'-deoxyuridine-5'-monophosphate (dUMP) to 2'-deoxythymidine-5'-monophosphate (dTMP) while utilizing 5,10-methylenetetrahydrofolate (mTHF) as the methyl donor and reductant in the reaction, yielding dihydrofolate (DHF) as a by-product. This enzymatic reaction provides an intracellular de novo source of dTMP, an essential precursor for DNA biosynthesis.
  Evidence for the pathway: by sequence model

Pathway: dTTP biosynthesis (pyrimidine metabolism) in Legionella pneumophila (strain Lens).
